Reduced, platelet aggregation leads to Activated, gastric ulcer formation
Key event relationship 1533, AOP-Wiki
Upstream event: Reduced, platelet aggregation
Downstream event: Activated, gastric ulcer formation

Part of:
- NSAID induced PTGS1 inactivation to gastric ulcer (AOP 227)